Automatic matches of the figure's words to Homo sapiens gene names (unchecked): CUL3, SRXN1, TXN, SLC7A11, GCLM, GCLC, NQO1, SLPI, OGG1, TP53BP1, RAD51, ME1, MT-CO2, IDH1, SQSTM1, ATG5, EPGN, BCL2, CDKN1A, KEAP1, RBX1
Automatic matches of the figure's words to Mus musculus gene names (unchecked): Cul3, Srxn1, Slc7a11, Gclm, Gclc, Nqo1, Slpi, Ogg1, Rad51, Me1, mt-Co2, Idh1, Sqstm1, Atg5, Epgn, Bcl2, Cdkn1a, 106821731, Keap1, Rbx1

Caption: The nuclear factor-E2-related factor 2 (NRF2) pathway with a focus on skin barrier function and environmental stress protection. The transcription factor NRF2 binds to Kelch-ECH associated protein 1 (KEAP1), the substrate adaptor protein for the cullin 3-RING box protein 1 (CUL3-RBX1) E3 ubiquitin ligase complex. Under basal conditions, NRF2 is ubiquitylated and degraded by the 26S proteasome. Upon modification of reactive cysteines in KEAP1 by reactive oxygen species (ROS) and electrophiles (including bixin), NRF2 is no longer ubiquitylated. This allows for newly synthesized NRF2 to accumulate, translocate to the nucleus, and activate the transcription of antioxidant response element (ARE)-containing target genes by dimerizing with small MAF (sMAF) proteins. Select skin-relevant NRF2 target genes are displayed according to the cellular function they perform. GPXs, glutathione peroxidases; PRDXs, peroxiredoxins; SRXN1, sulfiredoxin 1; TXN, thioredoxin; TXNR1, thioredoxin reductase 1; GCLC, glutamate cysteine ligase, catalytic subunit; GCLM, glutamate cysteine ligase, modifier subunit; SLC7A11, glutamate/cystine antiporter (xCT); AKRs, aldoketoreductases; NQO1, NAD(P)H:quinone oxidoreductase 1; GSTs, glutathione S-transferases; ABCs, ATP-binding cassette family proteins; MRPs, multidrug resistance-associated proteins; LCEs, late cornified envelope family members; KRTs, keratins; SPRR, small proline rich proteins; OGG1, 8-oxo-guanine glycosylase; TP53BP1, p53 binding protein 1; RAD51, DNA repair protein RAD51 homolog 1; ME1, malic enzyme; IDH1, isocitrate dehydrogenase 1; G6PDH, glucose-6-phosphate dehydrogenase; COX2, cytochrome c oxidase subunit 2; PSM, proteasome subunit proteins; SQSTM1, sequestosome 1 (p62); ATG5, autophagy-related gene 5; NOTCH1, Notch homolog 1, translocation-associated; EPGN, epigen; IGF, insulin-like growth factor; VEGF, vascular endothelial growth factor; FGF, fibroblast growth factor; BCL2, B cell lymphoma 2; CDKN1A, cyclin dependent kinase inhibitor 1A (p21); MiR, microRNAs.
Paper: Targeting NRF2 for Improved Skin Barrier Function and Photoprotection: Focus on the Achiote-Derived Apocarotenoid Bixin. Montserrat Rojo de la Vega, et al. Nutrients. 2017 Dec;9(12):1371. PMC5748821, F1
Pathway figure: Nuclear factor-E2-related factor 2 (NRF2) pathway with a focus on skin barrier function and environmental stress protection
